Organism: Plasmodium falciparum 3D7
Source: Malaria Parasite Metabolic Pathways (MPMP)

Proteins in the map:
- 2-hydroxyisobutanoyl-CoA mutase (EC 5.4.99.64): PF3D7_0922900 (3-oxoacyl-[acyl-carrier-protein] reductase)
- 3-hydroxyacyl-CoA dehydrogenase (EC 1.1.1.35): PF3D7_0815900 (dihydrolipoyl dehydrogenase, apicoplast)
- Acetoacetyl-CoA reductase (EC 1.1.1.36): PF3D7_0626100 (oxidoreductase, short-chain dehydrogenase family, putative)
- Acetyl transferase (EC 2.3.1.48): PF3D7_1118600 (histone acetyltransferase)
- enoyl-CoA hydratase (EC 4.2.1.17): PF3D7_1240000 (3-hydroxyisobutyryl-CoA hydrolase, putative)
- histone deacetylase (EC 3.5.1.98): PF3D7_0506600 (histone deacetylase, putative, pseudogene); PF3D7_0925700 (histone deacetylase 1); PF3D7_1008000 (histone deacetylase 2)
- Lysine crotonyl transferase: PF3D7_1118600 (histone acetyltransferase); PF3D7_1212900 (bromodomain protein 2, putative)

This is the pathway Lysine 2-hydroxyisobutyrylation and crotonylation

Category: Biochemistry > Post-translational - Single amino acid modification
